Pathway: IMP biosynthesis via salvage pathway
Organism: Haemophilus influenzae (strain ATCC 51907 / DSM 11121 / KW20 / Rd)

Class: Purine metabolism

Sub-pathway: IMP from hypoxanthine
Step 1 of 1: Hypoxanthine phosphoribosyltransferase, gene hpt (HI_1153), UniProt P45078, EC 2.4.2.8
  hypoxanthine + 5-phospho-alpha-D-ribose 1-diphosphate => IMP + diphosphate [RHEA:17973]
  guanine + 5-phospho-alpha-D-ribose 1-diphosphate => GMP + diphosphate [RHEA:25424]
  Cofactors: Mg(2+)
  Location: Cytoplasm
  Evidence for the pathway: by similarity
